Polysaccharides
Rattus norvegicus, Comparative Toxicogenomics Database, MeSH D011134

Polysaccharides results in increased expression of mRNA:
- Akt1, Bcl2, Pik3cg, Ppara, Pparg, Slc2a4 (PMID 31626838)

Polysaccharides results in increased expression of protein:
- Esr1, Fshb, Lhb (PMID 31163222)
- Adipoq, Gcg (PMID 31626838)

Polysaccharides results in decreased expression of mRNA:
- Bax, Cd36 (PMID 31626838)

Polysaccharides results in increased expression of:
- Ccnd1, Myc (PMID 20694826)

Polysaccharides results in decreased activity of protein:
- Cyp1a2, Cyp2e1 (PMID 17827724)

Polysaccharides results in decreased expression of protein:
- Ins1, Lep (PMID 31626838)

Polysaccharides results in increased phosphorylation of protein:
- Mapk1, Mapk3 (PMID 20694826)

Polysaccharides results in increased activity of protein:
- Cat (PMID 31163222)

Polysaccharides affects the localization of protein:
- Ccnb1 (PMID 20694826)

Interactions in context:
- Polysaccharides inhibits the reaction [sodium arsenite results in decreased expression of AKT1 protein] (PMID 31163222)
- [fenugreek seed meal results in increased abundance of Polysaccharides] inhibits the reaction [Thiamethoxam results in decreased activity of ALPL protein] (PMID 30621503)
- Polysaccharides inhibits the reaction [sodium arsenite results in increased expression of BAX mRNA] (PMID 31163222)
- Polysaccharides inhibits the reaction [sodium arsenite results in increased expression of BAX protein] (PMID 31163222)
- Polysaccharides inhibits the reaction [sodium arsenite results in decreased expression of BCL2 protein] (PMID 31163222)
- Polysaccharides inhibits the reaction [1-Methyl-4-phenylpyridinium results in increased activity of CASP3 protein] (PMID 24875324)
- Polysaccharides inhibits the reaction [sodium arsenite results in increased expression of CASP3 protein] (PMID 31163222)
- Polysaccharides inhibits the reaction [1-Methyl-4-phenylpyridinium results in increased activity of CASP9 protein] (PMID 24875324)
- [fenugreek seed meal results in increased abundance of Polysaccharides] inhibits the reaction [Thiamethoxam results in decreased activity of CAT protein] (PMID 30621503)
- [Peptidoglycan co-treated with Polysaccharides co-treated with Ozone] results in increased activity of CAT protein (PMID 23911887)
- Polysaccharides inhibits the reaction [sodium arsenite results in decreased activity of CAT protein] (PMID 31163222)
- Polysaccharides inhibits the reaction [thiacloprid results in decreased activity of CAT protein] (PMID 28692354)
- Polysaccharides inhibits the reaction [thiacloprid results in decreased expression of CAT mRNA] (PMID 28692354)
- Polysaccharides inhibits the reaction [sodium arsenite results in decreased expression of ESR1 protein] (PMID 31163222)
- Polysaccharides inhibits the reaction [sodium arsenite results in decreased expression of FSHB protein] (PMID 31163222)
- Polysaccharides inhibits the reaction [Streptozocin results in decreased activity of G6PC1 protein] (PMID 26616445)
- [fenugreek seed meal results in increased abundance of Polysaccharides] inhibits the reaction [Thiamethoxam results in decreased activity of GOT1 protein] (PMID 30621503)
- Polysaccharides inhibits the reaction [thiacloprid results in increased expression of GPT protein] (PMID 31328355)
- [fenugreek seed meal results in increased abundance of Polysaccharides] inhibits the reaction [Thiamethoxam results in decreased activity of GPX1 protein] (PMID 30621503)
- Polysaccharides inhibits the reaction [thiacloprid results in decreased expression of GPX1 mRNA] (PMID 28692354)
- Polysaccharides promotes the reaction [Ethanol results in increased activity of IGF1R protein] (PMID 19735724)
- [Ozone co-treated with Peptidoglycan co-treated with Polysaccharides] results in decreased expression of IL1B mRNA (PMID 23911887)
- Polysaccharides inhibits the reaction [sodium arsenite results in increased secretion of IL6 protein] (PMID 31163222)
- Polysaccharides inhibits the reaction [Streptozocin results in decreased expression of and results in decreased secretion of INS1 protein] (PMID 26616445)
- [fenugreek seed meal results in increased abundance of Polysaccharides] inhibits the reaction [Thiamethoxam results in decreased activity of LDHA protein] (PMID 30621503)
- Polysaccharides inhibits the reaction [sodium arsenite results in decreased expression of LHB protein] (PMID 31163222)
- Polysaccharides inhibits the reaction [Ethanol results in increased phosphorylation of MAPK8 protein] (PMID 19735724)
- Polysaccharides inhibits the reaction [Lipopolysaccharides results in increased activity of MPO protein] (PMID 21875662)
- Polysaccharides inhibits the reaction [sodium arsenite results in increased secretion of MT1 protein] (PMID 31163222)
- Polysaccharides inhibits the reaction [sodium arsenite results in increased expression of NFKB1 mRNA] (PMID 31163222)
- Polysaccharides inhibits the reaction [1-Methyl-4-phenylpyridinium results in increased cleavage of PARP1 protein] (PMID 24875324)
- Polysaccharides inhibits the reaction [sodium arsenite results in increased expression of PARP1 protein] (PMID 31163222)
- Polysaccharides inhibits the reaction [sodium arsenite results in increased expression of PCNA protein] (PMID 31163222)
- Polysaccharides inhibits the reaction [Streptozocin results in decreased activity of PYGM protein] (PMID 26616445)
- Polysaccharides inhibits the reaction [Streptozocin results in decreased expression of SLC2A4 mRNA] (PMID 26616445)
- Polysaccharides inhibits the reaction [Streptozocin results in decreased expression of SLC2A4 protein] (PMID 26616445)
- [fenugreek seed meal results in increased abundance of Polysaccharides] inhibits the reaction [Thiamethoxam results in decreased activity of SOD1 protein] (PMID 30621503)
- Ozone inhibits the reaction [[Peptidoglycan co-treated with Polysaccharides] results in decreased activity of SOD1 protein] (PMID 23911887)
- [Peptidoglycan co-treated with Polysaccharides] results in decreased activity of SOD1 protein (PMID 23911887)
- Polysaccharides inhibits the reaction [thiacloprid results in decreased expression of SOD1 mRNA] (PMID 28692354)
- Oxygen promotes the reaction [[Peptidoglycan co-treated with Polysaccharides] results in increased expression of TNF protein] (PMID 23911887)
- [Ozone co-treated with Peptidoglycan co-treated with Polysaccharides] results in decreased expression of TNF mRNA (PMID 23911887)
- Ozone inhibits the reaction [[Peptidoglycan co-treated with Polysaccharides] results in increased expression of TNF protein] (PMID 23911887)
- [Peptidoglycan co-treated with Polysaccharides] results in increased expression of TNF protein (PMID 23911887)
- Polysaccharides inhibits the reaction [sodium arsenite results in increased expression of TNF mRNA] (PMID 31163222)
- Polysaccharides inhibits the reaction [sodium arsenite results in increased secretion of TNF protein] (PMID 31163222)
- Polysaccharides inhibits the reaction [Thiamethoxam results in increased secretion of TNNT2 protein] (PMID 30520268)
- Polysaccharides inhibits the reaction [sodium arsenite results in increased expression of TP53 mRNA] (PMID 31163222)
- Polysaccharides inhibits the reaction [sodium arsenite results in increased phosphorylation of TP53 protein] (PMID 31163222)

Effects on cell and tissue processes:
- [fenugreek seed meal results in increased abundance of Polysaccharides] inhibits the reaction [Thiamethoxam results in increased apoptotic process], in Leukocytes (PMID 30621503)
- [fenugreek seed meal results in increased abundance of Polysaccharides] inhibits the reaction [Thiamethoxam results in increased apoptotic process], in Liver (PMID 30621503)
- Polysaccharides inhibits the reaction [thiacloprid results in decreased cell population proliferation], in Spermatozoa (PMID 28692354)
- Polysaccharides results in increased cell population proliferation, in Intestine, Small, Epithelial Cells, Cell Line (PMID 20694826)
- Oxygen inhibits the reaction [[Peptidoglycan co-treated with Polysaccharides] results in decreased cell redox homeostasis], in Spleen (PMID 23911887)
- Ozone inhibits the reaction [[Peptidoglycan co-treated with Polysaccharides] results in decreased cell redox homeostasis], in Spleen (PMID 23911887)
- [Peptidoglycan co-treated with Polysaccharides] results in decreased cell redox homeostasis, in Spleen (PMID 23911887)
- [fenugreek seed meal results in increased abundance of Polysaccharides] inhibits the reaction [Thiamethoxam results in increased cellular extravasation], in Leukocytes (PMID 30621503)
- Polysaccharides inhibits the reaction [thiacloprid results in increased cellular response to DNA damage stimulus], in Testis (PMID 28692354)
- Polysaccharides results in decreased cholesterol biosynthetic process, in Blood (PMID 31626838)
- Polysaccharides inhibits the reaction [Thiamethoxam results in decreased cholesterol homeostasis], in Plasma (PMID 30520268)
- Polysaccharides inhibits the reaction [[Thiamethoxam results in decreased cholesterol homeostasis] which results in increased abundance of Cholesterol], in Plasma (PMID 30520268)
- Polysaccharides inhibits the reaction [[Thiamethoxam results in decreased cholesterol homeostasis] which results in increased abundance of Cholesterol, LDL], in Plasma (PMID 30520268)
- Polysaccharides affects cholesterol metabolic process, in Blood (PMID 31626838)
- [Polysaccharides affects cholesterol metabolic process] which results in decreased abundance of Cholesterol, in Blood (PMID 31626838)
- Polysaccharides inhibits the reaction [[Thiamethoxam results in decreased tissue homeostasis] which results in increased creatine kinase activity], in Plasma (PMID 30520268)
- Polysaccharides inhibits the reaction [Thiamethoxam results in increased DNA catabolic process, endonucleolytic], in Heart (PMID 30520268)
- Polysaccharides inhibits the reaction [sodium arsenite results in decreased estradiol 17-beta-dehydrogenase activity], in Ovary (PMID 31163222)
- Polysaccharides results in increased estradiol 17-beta-dehydrogenase activity, in Ovary (PMID 31163222)
- Polysaccharides inhibits the reaction [sodium arsenite results in decreased estrogen biosynthetic process], in Serum (PMID 31163222)
- Polysaccharides inhibits the reaction [[sodium arsenite results in decreased estrogen biosynthetic process] which results in decreased abundance of Estradiol], in Serum (PMID 31163222)
- Polysaccharides results in increased estrogen biosynthetic process, in Serum (PMID 31163222)
- [Polysaccharides results in increased estrogen biosynthetic process] which results in increased abundance of Estradiol, in Serum (PMID 31163222)
- Polysaccharides inhibits the reaction [thiacloprid affects feeding behavior] (PMID 28692354)
- Polysaccharides inhibits the reaction [sodium arsenite results in decreased female gonad development], in Ovary (PMID 31163222)
- Polysaccharides inhibits the reaction [sodium arsenite results in decreased female gonad development], in Uterus, Myometrium (PMID 31163222)
- Polysaccharides inhibits the reaction [sodium arsenite results in decreased female gonad development], in Uterus, Endometrium (PMID 31163222)
- Polysaccharides inhibits the reaction [thiacloprid results in decreased glutathione biosynthetic process], in Testis (PMID 28692354)
- Polysaccharides inhibits the reaction [[thiacloprid results in decreased glutathione biosynthetic process] which results in decreased abundance of Glutathione], in Kidney (PMID 31328355)
- Polysaccharides inhibits the reaction [Thiamethoxam results in increased glutathione metabolic process], in Heart (PMID 30520268)
- Polysaccharides inhibits the reaction [[Thiamethoxam results in increased glutathione metabolic process] which results in decreased abundance of Glutathione], in Heart (PMID 30520268)
- Polysaccharides inhibits the reaction [sodium arsenite results in decreased glutathione peroxidase activity], in Ovary (PMID 31163222)
- Polysaccharides inhibits the reaction [sodium arsenite results in decreased glutathione peroxidase activity], in Uterus (PMID 31163222)
- Polysaccharides inhibits the reaction [thiacloprid results in decreased glutathione peroxidase activity], in Testis (PMID 28692354)
- Polysaccharides inhibits the reaction [thiacloprid results in decreased glutathione peroxidase activity], in Kidney (PMID 31328355)
- Polysaccharides results in decreased glutathione peroxidase activity, in Ovary (PMID 31163222)
- Polysaccharides results in increased glutathione peroxidase activity, in Uterus (PMID 31163222)
- Polysaccharides inhibits the reaction [Streptozocin results in decreased glycogen biosynthetic process], in Liver (PMID 26616445)
- Polysaccharides inhibits the reaction [Streptozocin results in increased glycogen (starch) synthase activity], in Tissues (PMID 26616445)
- Polysaccharides inhibits the reaction [[sodium arsenite results in increased homocysteine biosynthetic process] which results in increased abundance of Homocysteine], in Serum (PMID 31163222)
- Polysaccharides results in decreased homocysteine biosynthetic process, in Serum (PMID 31163222)
- Polysaccharides inhibits the reaction [thiacloprid results in increased inflammatory response], in Kidney (PMID 31328355)
- Polysaccharides inhibits the reaction [thiacloprid results in increased inflammatory response], in Liver (PMID 31328355)
- Polysaccharides results in decreased inflammatory response, in Colon (PMID 31626838)
- Polysaccharides inhibits the reaction [sodium arsenite results in increased lactate dehydrogenase activity], in Serum (PMID 31163222)
- Polysaccharides inhibits the reaction [[Thiamethoxam results in decreased tissue homeostasis] which results in increased lactate dehydrogenase activity], in Plasma (PMID 30520268)
- Polysaccharides inhibits the reaction [[Thiamethoxam results in increased positive regulation of transferase activity] which results in increased L-aspartate:2-oxoglutarate aminotransferase activity], in Plasma (PMID 30520268)
- Polysaccharides inhibits the reaction [thiacloprid results in increased leukocyte migration involved in inflammatory response], in Kidney (PMID 31328355)
- Polysaccharides inhibits the reaction [thiacloprid results in increased leukocyte migration involved in inflammatory response], in Liver (PMID 31328355)
- [fenugreek seed meal results in increased abundance of Polysaccharides] inhibits the reaction [Thiamethoxam results in increased lipid catabolic process], in Liver (PMID 30621503)
- Polysaccharides inhibits the reaction [[sodium arsenite results in increased lipid catabolic process] which results in increased abundance of Malondialdehyde], in Ovary (PMID 31163222)
- Polysaccharides inhibits the reaction [[sodium arsenite results in increased lipid catabolic process] which results in increased abundance of Malondialdehyde], in Uterus (PMID 31163222)
- Polysaccharides inhibits the reaction [thiacloprid results in increased lipid catabolic process], in Testis (PMID 28692354)
- Polysaccharides inhibits the reaction [[thiacloprid results in increased lipid catabolic process] which results in increased abundance of Malondialdehyde], in Kidney (PMID 31328355)
- Polysaccharides results in decreased lipid catabolic process, in Ovary (PMID 31163222)
- [Polysaccharides results in decreased lipid catabolic process] which results in decreased abundance of Malondialdehyde, in Ovary (PMID 31163222)
- Polysaccharides results in increased lipid catabolic process, in Uterus (PMID 31163222)
- [Polysaccharides results in increased lipid catabolic process] which results in increased abundance of Malondialdehyde, in Uterus (PMID 31163222)
- Polysaccharides results in decreased lipid droplet formation, in Pancreas (PMID 31626838)
- Polysaccharides inhibits the reaction [Thiamethoxam results in increased lipid oxidation], in Heart (PMID 30520268)
- Polysaccharides inhibits the reaction [[Thiamethoxam results in increased lipid oxidation] which results in increased abundance of Malondialdehyde], in Heart (PMID 30520268)
- [fenugreek seed meal results in increased abundance of Polysaccharides] inhibits the reaction [Thiamethoxam results in increased necrotic cell death], in Leukocytes (PMID 30621503)
- Polysaccharides inhibits the reaction [Thiamethoxam results in increased negative regulation of cell population proliferation], in Myoblasts, Cardiac, Cell Line (PMID 30520268)
- Ozone inhibits the reaction [[Peptidoglycan co-treated with Polysaccharides] results in increased nitric oxide biosynthetic process], in Spleen (PMID 23911887)
- [Peptidoglycan co-treated with Polysaccharides] results in increased nitric oxide biosynthetic process, in Spleen (PMID 23911887)
- Polysaccharides inhibits the reaction [sodium arsenite results in increased ovarian follicle atresia], in Ovary (PMID 31163222)
- [bisphenol A analog affects polysaccharide metabolic process] which results in decreased abundance of Polysaccharides, in Uterus (PMID 33582552)
- Resveratrol inhibits the reaction [[bisphenol A analog affects polysaccharide metabolic process] which results in decreased abundance of Polysaccharides], in Uterus (PMID 33582552)
- Polysaccharides inhibits the reaction [Thiamethoxam results in increased positive regulation of apoptotic process], in Heart (PMID 30520268)
- Polysaccharides results in increased positive regulation of cell population proliferation, in Myoblasts, Cardiac, Cell Line (PMID 30520268)
- Polysaccharides inhibits the reaction [Thiamethoxam results in increased positive regulation of glutathione peroxidase activity], in Heart (PMID 30520268)
- Polysaccharides inhibits the reaction [Thiamethoxam results in increased positive regulation of transferase activity], in Plasma (PMID 30520268)
- Polysaccharides inhibits the reaction [Streptozocin results in increased protein modification process], in Blood (PMID 26616445)
- Polysaccharides inhibits the reaction [thiacloprid results in increased protein oxidation], in Testis (PMID 28692354)
- Polysaccharides inhibits the reaction [Thiamethoxam results in increased protein oxidation], in Heart (PMID 30520268)
- Polysaccharides inhibits the reaction [1-Methyl-4-phenylpyridinium results in increased release of cytochrome c from mitochondria], in PC12 Cells (PMID 24875324)
- [fenugreek seed meal results in increased abundance of Polysaccharides] inhibits the reaction [Thiamethoxam results in increased response to oxidative stress], in Liver (PMID 30621503)
- Polysaccharides affects short-chain fatty acid metabolic process, in Feces (PMID 31626838)
- [Polysaccharides affects short-chain fatty acid metabolic process] which results in increased abundance of Acetic Acid, in Feces (PMID 31626838)
- [Polysaccharides affects short-chain fatty acid metabolic process] which results in increased abundance of Butyric Acid, in Feces (PMID 31626838)
- [Polysaccharides affects short-chain fatty acid metabolic process] which results in increased abundance of n-pentanoic acid, in Feces (PMID 31626838)
- Polysaccharides inhibits the reaction [thiacloprid results in decreased sperm motility], in Epididymis, Spermatozoa (PMID 28692354)
- Polysaccharides inhibits the reaction [sodium arsenite results in decreased superoxide dismutase activity], in Ovary (PMID 31163222)
- Polysaccharides inhibits the reaction [sodium arsenite results in decreased superoxide dismutase activity], in Uterus (PMID 31163222)
- Polysaccharides inhibits the reaction [thiacloprid results in decreased superoxide dismutase activity], in Testis (PMID 28692354)
- Polysaccharides inhibits the reaction [thiacloprid results in increased superoxide dismutase activity], in Liver (PMID 31328355)
- Polysaccharides results in decreased superoxide dismutase activity, in Ovary (PMID 31163222)
- Polysaccharides results in increased superoxide dismutase activity, in Uterus (PMID 31163222)
- Polysaccharides inhibits the reaction [Thiamethoxam results in decreased tissue homeostasis], in Heart (PMID 30520268)
- Polysaccharides inhibits the reaction [Streptozocin results in increased triglyceride biosynthetic process], in Serum (PMID 26616445)
- Polysaccharides results in decreased triglyceride biosynthetic process, in Blood (PMID 31626838)
- Polysaccharides inhibits the reaction [Thiamethoxam results in decreased triglyceride homeostasis], in Plasma (PMID 30520268)
- Polysaccharides inhibits the reaction [[Thiamethoxam results in decreased triglyceride homeostasis] which results in increased abundance of Triglycerides], in Plasma (PMID 30520268)
- Polysaccharides affects triglyceride metabolic process, in Blood (PMID 31626838)
- [Polysaccharides affects triglyceride metabolic process] which results in decreased abundance of Triglycerides, in Blood (PMID 31626838)
- Polysaccharides inhibits the reaction [thiacloprid results in decreased urate biosynthetic process], in Plasma (PMID 31328355)
- Polysaccharides inhibits the reaction [thiacloprid results in increased urea cycle], in Plasma (PMID 31328355)
- Polysaccharides affects vitamin biosynthetic process, in Serum (PMID 31163222)
- [Polysaccharides affects vitamin biosynthetic process] which results in increased abundance of Ascorbic Acid, in Serum (PMID 31163222)
- [Polysaccharides affects vitamin biosynthetic process] which results in increased abundance of Folic Acid, in Serum (PMID 31163222)
- [Polysaccharides affects vitamin biosynthetic process] which results in increased abundance of Vitamin B 12, in Serum (PMID 31163222)
- Polysaccharides inhibits the reaction [[sodium arsenite affects vitamin biosynthetic process] which results in decreased abundance of Folic Acid], in Serum (PMID 31163222)
- Polysaccharides inhibits the reaction [[sodium arsenite affects vitamin biosynthetic process] which results in decreased abundance of Vitamin B 12], in Serum (PMID 31163222)
- Polysaccharides promotes the reaction [[sodium arsenite affects vitamin biosynthetic process] which results in increased abundance of Ascorbic Acid], in Serum (PMID 31163222)
